3-hydroxystilbene
Mus musculus, Comparative Toxicogenomics Database, MeSH C484543

3-hydroxystilbene results in decreased expression of mRNA:
- Pparg, Retn (PMID 23748787)

3-hydroxystilbene results in increased expression of mRNA:
- Adipoq (PMID 23748787)

Interactions in context:
- 3-hydroxystilbene inhibits the reaction [Dietary Fats results in decreased expression of ADIPOQ mRNA] (PMID 23748787)

Effects on cell and tissue processes:
- 3-hydroxystilbene results in decreased fat cell differentiation, in 3T3 Cells (PMID 23748787)
- 3-hydroxystilbene results in increased glucose import across plasma membrane, in Myoblasts, Cell Line (PMID 23748787)
